Equation: testosterone + NADP(+) = androst-4-ene-3,17-dione + NADPH + H(+)
Left side:
- testosterone: CHEBI:17347; formula C19H28O2, charge 0; SMILES C[C@]12CC[C@H]3[C@@H](CCC4=CC(=O)CC[C@@]43C)[C@@H]1CC[C@@H]2O
- NADP(+) [NADP(3−)]: CHEBI:58349; formula C21H25N7O17P3, charge -3; SMILES NC(=O)c1ccc[n+]([C@@H]2O[C@H](COP(=O)([O-])OP(=O)([O-])OC[C@H]3O[C@@H](n4cnc5c(N)ncnc54)[C@H](OP(=O)([O-])[O-])[C@@H]3O)[C@@H](O)[C@H]2O)c1
Right side:
- androst-4-ene-3,17-dione: CHEBI:16422; formula C19H26O2, charge 0; SMILES C[C@]12CCC(=O)C=C1CC[C@@H]1[C@@H]2CC[C@]2(C)C(=O)CC[C@@H]12
- NADPH [NADPH(4−)]: CHEBI:57783; formula C21H26N7O17P3, charge -4; SMILES NC(=O)C1=CN([C@@H]2O[C@H](COP(=O)([O-])OP(=O)([O-])OC[C@H]3O[C@@H](n4cnc5c(N)ncnc54)[C@H](OP(=O)([O-])[O-])[C@@H]3O)[C@@H](O)[C@H]2O)C=CC1
- H(+) [hydron]: CHEBI:15378; formula H, charge 1; SMILES [H+]
Reaction SMILES (left to right): [H][C@@]12CCC3=CC(=O)CC[C@]3(C)[C@@]1([H])CC[C@]1(C)[C@@H](O)CC[C@@]21[H].NC(=O)C1=CC=C[N+]([C@@H]2O[C@H](COP(=O)([O-])OP(=O)([O-])OC[C@H]3O[C@@H](N4C=NC5=C4N=CN=C5N)[C@H](OP(=O)([O-])[O-])[C@@H]3O)[C@@H](O)[C@H]2O)=C1>>[H][C@@]12CCC3=CC(=O)CC[C@]3(C)[C@@]1([H])CC[C@]1(C)C(=O)CC[C@@]21[H].NC(=O)C1=CN([C@@H]2O[C@H](COP(=O)([O-])OP(=O)([O-])OC[C@H]3O[C@@H](N4C=NC5=C4N=CN=C5N)[C@H](OP(=O)([O-])[O-])[C@@H]3O)[C@@H](O)[C@H]2O)C=CC1.[H+]
Status: approved, chemically balanced.
Specific form of: testosterone + A = androst-4-ene-3,17-dione + AH2 (RHEA:42224); a 17beta-hydroxy steroid + NADP(+) = a 17-oxo steroid + NADPH + H(+) (RHEA:69284)

Enzymes curated in Swiss-Prot (24 proteins, 11 organisms):
- Danio rerio (Zebrafish) (Brachydanio rerio): hsd17b3 (Q6QA32; physiological direction right-to-left; experimental; PMID:16216911, PMID:27927697)
- Homo sapiens (Human): AKR1B15 (C9JRZ8; experimental; PMID:25577493); HSD17B1 (P14061; physiological direction right-to-left; by similarity); AKR1C4 (P17516; physiological direction right-to-left; experimental; PMID:10998348); HSD17B3 (P37058; physiological direction right-to-left; experimental; PMID:16216911, PMID:23856005, PMID:26545797, PMID:27927697, PMID:8075637); AKR1C3 (P42330; physiological direction right-to-left; experimental; PMID:10998348, PMID:11165022, PMID:20036328, PMID:9415401, PMID:9927279); AKR1C2 (P52895; physiological direction right-to-left; experimental; PMID:15929998, PMID:17034817, PMID:11514561, PMID:17442338); AKR1C1 (Q04828; physiological direction right-to-left; experimental; PMID:10998348); DHRS1 (Q96LJ7; physiological direction right-to-left; curator inference; PMID:30031147)
- Mus musculus (Mouse): Hsd17b1 (P51656; physiological direction right-to-left; experimental; PMID:9658408); Hsd17b3 (P70385; physiological direction right-to-left; curator inference; PMID:32190925, PMID:32557858); Dhrs1 (Q99L04; physiological direction right-to-left; by similarity)
- Bos taurus (Bovine): AKR1C3 (P05980; physiological direction right-to-left; by similarity); AKR1C4 (P52898; physiological direction right-to-left; by similarity)
- Comamonas testosteroni (Pseudomonas testosteroni): (P19871)
- Klebsiella aerogenes (Enterobacter aerogenes): NUT96_16600 (P0DX23; curator inference; PMID:36933555)
- Macaca fascicularis (Crab-eating macaque) (Cynomolgus monkey): AKR1C4 (Q95JH5; physiological direction right-to-left; by similarity); AKR1C1 (Q95JH7; physiological direction right-to-left; by similarity)
- Macaca fuscata fuscata (Japanese macaque): AKR1C4 (Q95JH4; physiological direction right-to-left; by similarity); AKR1C1 (Q95JH6; physiological direction right-to-left; by similarity)
- Mycolicibacterium neoaurum (Mycobacterium neoaurum): MN2019_09805 (P0DX24; curator inference; PMID:35108497)
- Pongo abelii (Sumatran orangutan) (Pongo pygmaeus abelii): AKR1C3 (Q5R7C9; physiological direction right-to-left; by similarity); AKR1C1 (Q5REQ0; physiological direction right-to-left; by similarity)
- Rattus norvegicus (Rat): Hsd17b3 (O54939; physiological direction right-to-left; by similarity)

Literature: PMID:23856005, PMID:8075637, PMID:9658408, PMID:20036328, PMID:10998348, PMID:25577493, PMID:27927697, PMID:16216911

Enzyme classification: EC 1.1.1.51, 3(or 17)beta-hydroxysteroid dehydrogenase; EC 1.1.1.64, testosterone 17beta-dehydrogenase (NADP(+))
Gene Ontology function: GO:0047045 testosterone dehydrogenase (NADP+) activity
Cross-references: MetaCyc 1.1.1.51-RXN; MetaCyc 1.1.1.64-RXN; Reactome R-HSA-193064.4; KEGG R01838
Rhea entry RHEA:14981.
